Organism: Mus musculus

Receptors in cell-cell communication lists:
- Adgrl1 (Adhesion G protein-coupled receptor L1): listed by CellChatDB v2; ADGRL signalling; cell-cell contact; PMID 25728924, 34022279, 27091502, 35907405

Ligand: Tenm4+Flrt1